Pathway figure: The domain architecture of NOD1, NOD2 and RIP2
Paper: Insights into the molecular basis of the NOD2 signalling pathway. Joseph P. Boyle, et al. Open Biol. 2014 Dec;4(12):140178. PMC4281710, F1
Automatic matches of the figure's words to Homo sapiens gene names (unchecked): NOD1, NOD2, CARD6
Automatic matches of the figure's words to Mus musculus gene names (unchecked): Nod1, Nod2, Card6

Caption: The domain architecture of NOD1, NOD2 and RIP2. Exons are shown in alternating blue and green blocks. Protein domains as listed in the NCBI RefSeq database are shown in boxes (Accession numbers: NOD1—NP_006083; NOD2—NP_07115; RIP2—NP_003812). The length of each protein is shown. CARD, caspase recruitment domain; NACHT, NAIP, CIITA, HET-E and TP1-containing; LRR, leucine-rich repeats.
